Pathway: gluconeogenesis
Organism: Burkholderia ambifaria (strain MC40-6)

Class: Carbohydrate biosynthesis

Member: Fructose-1,6-bisphosphatase class 1, gene fbp (BamMC406_0889), UniProt B1YUZ7, EC 3.1.3.11
  beta-D-fructose 1,6-bisphosphate + H2O = beta-D-fructose 6-phosphate + phosphate [RHEA:11064]
  Cofactors: Mg(2+)
  Location: Cytoplasm
  Evidence for the pathway: by sequence model
Member: Glucose-6-phosphate isomerase, gene pgi (BamMC406_1835), UniProt B1YRY9, EC 5.3.1.9
  alpha-D-glucose 6-phosphate = beta-D-fructose 6-phosphate [RHEA:11816]
  Location: Cytoplasm
  Function: Catalyzes the reversible isomerization of glucose-6-phosphate to fructose-6-phosphate.
  Evidence for the pathway: by sequence model
